NAD(P)/NADPH interconversion (MetaCyc pathway; reactions matched in BKMS-react)

1. NADH + ubiquinone + 6 H+[side 1] = NAD+ + ubiquinol + 7 H+[side 2]
   enzyme: NADH:ubiquinone reductase (H+-translocating) (EC 7.1.1.2) [Homo sapiens NDUFS1, NDUFS2, NDUFS3, NDUFS7, NDUFS8, NDUFV1, NDUFV2, MT-ND1, MT-ND2, MT-ND3, MT-ND4L, MT-ND4; Mus musculus Ndufs1, Ndufs2, Ndufs3, Ndufs7, Ndufs8, Ndufv1, Ndufv2, Mtnd1, mt-Nd2, mt-Nd3, Mtnd4l, Mtnd4; Arabidopsis thaliana At1g79010, At1g16700, EMB1467, NAD7, NAD9, At5g11770, At5g08530, At4g02580, ND1, ND2, ND3, ND4L; Bacillus subtilis subsp. subtilis str. 168 ahpF]; NADH:ubiquinone reductase (Na+-transporting) (EC 7.2.1.1); NADPH dehydrogenase (quinone) (EC 1.6.5.10) [Homo sapiens CBR3, CBR4; Mus musculus Cbr3, Cbr4; Escherichia coli K-12 mdaB, nfsA]; NADH dehydrogenase (quinone) (EC 1.6.5.11); NAD(P)H dehydrogenase (quinone) (EC 1.6.5.2) [Homo sapiens NQO1; Mus musculus Nqo1; Escherichia coli K-12 chrR, kefF, kefG, nfsB, wrbA, qorB; Arabidopsis thaliana FQR1, At4g27270, At4g36750, At5g58800, NQR]; NADH:quinone reductase (non-electrogenic) (EC 1.6.5.9) [Saccharomyces cerevisiae S288C NDE1, NDE2, NDI1; Escherichia coli K-12 ndh; Arabidopsis thaliana NDA1, NDA2, NDB1, NDB2, NDB3, NDB4, NDC1]; NADH dehydrogenase (EC 1.6.99.3); dihydrolipoyl dehydrogenase (EC 1.8.1.4) [Homo sapiens DLD; Mus musculus Dld; Saccharomyces cerevisiae S288C LPD1; Escherichia coli K-12 lpdA; Arabidopsis thaliana LPD1, LPD2; Bacillus subtilis subsp. subtilis str. 168 pdhD, bfmBC, acoL]; alcohol dehydrogenase (EC 1.1.1.1) [Homo sapiens ADH1A, ADH1B, ADH1C, ADH6, ADH7, ADH5; Mus musculus Adh1, Adh7, Adh5; Saccharomyces cerevisiae S288C ADH1, ADH2, ADH3, ADH4, ADH5, SFA1; Escherichia coli K-12 yiaY, adhE, adhP, eutG, frmA; Arabidopsis thaliana ADH1, At1g22430, At1g22440, At1g32780, At1g64710, At4g22110, At5g24760, At5g42250, ADH2]
   note: natural substrates, multi-step reaction
   ids: KEGG R02163; MetaCyc NADH-DEHYDROG-A-RXN,RXN0-5330; SABIO-RK 11397,566; BRENDA BR36921,BS377313
2. NADPH + NAD+ = NADP+ + NADH
   enzyme: NAD(P)+ transhydrogenase (Si-specific) (EC 1.6.1.1) [Escherichia coli K-12 sthA]; NAD(P)+ transhydrogenase (Re/Si-specific) (EC 1.6.1.2); NAD(P)+ transhydrogenase (EC 1.6.1.3); proton-translocating NAD(P)+ transhydrogenase (EC 7.1.1.1) [Homo sapiens NNT; Mus musculus Nnt; Escherichia coli K-12 pntA, pntB]
   note: specific for the B-faces of both NADP+ and NAD+ (ec 1.6.1.1)   specific for the B-face of NADP+ and the A-face of NAD+ (ec 1.6.1.2); natural substrates
   ids: KEGG R00112; MetaCyc PYRNUTRANSHYDROGEN-RXN,TRANS-RXN0-277; SABIO-RK 692; BRENDA BR36919
3. ATP + NAD+ = ADP + NADP+
   enzyme: NAD+ kinase (EC 2.7.1.23) [Homo sapiens NADK2, NADK; Mus musculus Nadk2, Nadk; Saccharomyces cerevisiae S288C UTR1; Escherichia coli K-12 nadK; Arabidopsis thaliana NADK1, NADK2, NADKC; Bacillus subtilis subsp. subtilis str. 168 ppnKA, nadK2]; NAD+ 3'-kinase (EC 2.7.1.236);  (EC 2.7.1.M29)
   note: natural substrates
   ids: KEGG R00104; MetaCyc NAD-KIN-RXN,RXN-22703; SABIO-RK 47; BRENDA BR47763,BR53427
4. ATP + NADH = ADP + NADPH
   enzyme: NAD+ kinase (EC 2.7.1.23) [Homo sapiens NADK2, NADK; Mus musculus Nadk2, Nadk; Saccharomyces cerevisiae S288C UTR1; Escherichia coli K-12 nadK; Arabidopsis thaliana NADK1, NADK2, NADKC; Bacillus subtilis subsp. subtilis str. 168 ppnKA, nadK2]; NADH kinase (EC 2.7.1.86) [Saccharomyces cerevisiae S288C POS5, YEF1; Arabidopsis thaliana NADK3, NADK1];  (EC 2.7.1.M29)
   note: natural substrates
   ids: KEGG R00105; MetaCyc NADH-KINASE-RXN; SABIO-RK 685; BRENDA BR47811
5. NADPH + H2O = NADH + phosphate
   enzyme: nocturnin (EC 3.1.3.108) [Homo sapiens NOCT; Mus musculus Noct]; acid phosphatase (EC 3.1.3.2) [Homo sapiens ACP7, ACP5, ACP1, ACP2, ACP3; Mus musculus Acp7, Acp5, Acp1, Acp2, Acp3; Saccharomyces cerevisiae S288C PHO3, PHO5, PHO11, PHO12, DIA3, LTP1; Escherichia coli K-12 aphA; Arabidopsis thaliana PAP10, PAP11, PAP12, PAP13, PAP15, PAP17, PAP18, PAP19, PAP20, PAP21, PAP22, PAP23]
   note: natural substrates
   ids: MetaCyc RXN-7703; SABIO-RK 10707; BRENDA BR53034
6. NADP+ + H2O = NAD+ + phosphate
   enzyme:  (EC 3.1.3); alkaline phosphatase (EC 3.1.3.1) [Homo sapiens ALPP, ALPI, ALPG, ALPL; Mus musculus Iap, Alpg, Alpl; Saccharomyces cerevisiae S288C PHO8; Escherichia coli K-12 phoA; Bacillus subtilis subsp. subtilis str. 168 phoB, phoA, phoD]; nocturnin (EC 3.1.3.108) [Homo sapiens NOCT; Mus musculus Noct]
   note: natural substrates
   ids: KEGG R00118; MetaCyc RXN-5822; SABIO-RK 697; BRENDA BR53035
Gene names in square brackets are Swiss-Prot proteins with that EC number.